Reaction: glutaryl-CoA (MNXM1104451) + FAD (MNXM1364149) = FADH2 (MNXM1105762) + (2E)-butenoyl-CoA (MNXM1363936) + CO2 (MNXM13) + H(+) (MNXM1)
Mass and charge balanced.

The same reaction in each source database:
- BiGG: Crotonoyl-CoA + CO2 CO2 + Flavin adenine dinucleotide reduced = Flavin adenine dinucleotide oxidized + H+ + Glutaryl-CoA mitochondria
- BiGG: CO2 CO2 + Flavin adenine dinucleotide reduced + Crotonoyl-CoA = Flavin adenine dinucleotide oxidized + H+ + Glutaryl-CoA mitochondria
- KEGG: Glutaryl-CoA + FAD <=> FADH2 + Crotonoyl-CoA + CO2
- Rhea: glutaryl-CoA + FAD + 2 H(+) = (2E)-butenoyl-CoA + FADH2 + CO2
- ModelSEED: FAD + H+ + Glutaryl-CoA = CO2 + Crotonyl-CoA + FADH2
- VMH: h + Flavin adenine dinucleotide oxidized + glutaryl-CoA(5-) => Carbon dioxide + Flavin adenine dinucleotide reduced + crotonoyl-CoA(4-)
- VMH: h + glutaryl-CoA(5-) + Flavin adenine dinucleotide oxidized => Carbon dioxide + crotonoyl-CoA(4-) + Flavin adenine dinucleotide reduced

Names: Glutaryl-CoA dehydrogenase (citosol); Glutaryl-CoA dehydrogenase (mitochondria); glutaryl-CoA:electron-transfer flavoprotein 2,3-oxidoreductase (decarboxylating); Glutaryl-CoA:(acceptor) 2,3-oxidoreductase (decarboxylating); R02487; glutaryl-CoA dehydrogenase (citosol); glutaryl-coa dehydrogenase (producing crotonyl-coa); glutaryl-CoA dehydrogenase (ETF)
EC numbers: 1.3.8.6 (glutaryl-CoA dehydrogenase (ETF)); 1.3.99.7 (Transferred entry: 1.3.8.6)
Source identifiers: BiGG GLUTCOADHc, BiGG GLUTCOADHm, KEGG R02487, Rhea 30847, ModelSEED rxn01802, VMH GLUTCOADH2, VMH GLUTCOADHm
MetaNetX MNXR198804
